Candidate Homo sapiens genes, from OCR of the figure and alias matching: CD28, CD80, CD86, OPA1, CD4, MIGA2, MFN2, IRF1

Caption: The essential role of mitochondrial dynamics in T cells. a Mitochondrial dynamics are involved in metabolic programming to control T cell fate. Memory T cells (Tm) undergo increased fusion to promote catabolic metabolism, while effector T cells (Te) undergo increased fission to increase anabolic metabolism. Increasing mitochondrial fusion regulated by OPA1 could convert Te cells to the Tm phenotype. b Mitochondria underwent fission and transport and formed a ring-like structure near the immune synapse (IS) during the formation and activity of the IS in T cells. c After stimulation with anti-CD3 antibodies, mitochondrial fission induced by the accumulation of DRP1 in mitochondria promoted the production of IL-2 and activation-induced cell death via the ROS-NF-κB pathway in T cells. d The reduction of MFN2 or MIGA2 was observed in electric shock (ES)-treated mice, which promoted mitochondrial fission and enhanced the synthesis of xanthine via IRF1 accumulation. These processes are significantly associated with the onset of anxiety-like behaviors in mice
Paper: The essential functions of mitochondrial dynamics in immune cells. Jia-Huan Xie, et al. Cell Mol Immunol. 2020 Jul;17(7):712-721. PMC7331746, F2
Pathway figure: Essential functions of mitochondrial dynamics in immune cells
